pygo1 (ZFIN:ZDB-GENE-080204-62)
GO-CAM causal activity model. Organism: Danio rerio.

Annotated activities:
- pygo1 acts causally upstream of or within embryonic viscerocranium morphogenesis [genetic interaction: PMID 30366904]
- pygo1 acts causally upstream of or within regulation of canonical Wnt signaling pathway (part of heart development) [genetic interaction: PMID 30366904]